Organism: Homo sapiens
Source: TCDB, family

Members (2):
ATL1, ATL3

Category: Endoplasmic Reticulum Fusion GTPase, Atlastin (Atlastin)